Organism: Homo sapiens
Source: HGNC, mainclass

Members (54):
RPL10, RPL10A, RPL10L, RPL11, RPL12, RPL13, RPL13A, RPL14, RPL15, RPL17, RPL18, RPL18A, RPL19, RPL21, RPL22, RPL22L1, RPL23, RPL23A, RPL24, RPL26, RPL26L1, RPL27, RPL27A, RPL28, RPL29, RPL3, RPL30, RPL31, RPL32, RPL34, RPL35, RPL35A, RPL36, RPL36A, RPL36AL, RPL37, RPL37A, RPL38, RPL39, RPL39L, RPL3L, RPL4, RPL41, RPL5, RPL6, RPL7, RPL7A, RPL7L1, RPL8, RPL9P8
RPLP0, RPLP1, RPLP2, UBA52

Category: L ribosomal proteins